Organism: Methanocaldococcus jannaschii (strain ATCC 43067 / DSM 2661 / JAL-1 / JCM 10045 / NBRC 100440) (Methanococcus jannaschii)

Sub-pathway: UDP from UMP (UMPK route)
Step 1 of 1: Uridylate kinase, gene pyrH (MJ1259), UniProt Q58656, EC 2.7.4.22
  UMP + ATP = UDP + ADP [RHEA:24400]
  Regulation: Inhibited by UTP.
  Location: Cytoplasm
  Function: Catalyzes the reversible phosphorylation of UMP to UDP.
  Evidence for the pathway: by sequence model

Sub-pathway: CTP from UDP
Step 2 of 2: CTP synthase, gene pyrG (MJ1174), UniProt Q58574, EC 6.3.4.2
  UTP + L-glutamine + ATP + H2O = CTP + L-glutamate + ADP + phosphate + 2 H(+) [RHEA:26426]
  L-glutamine + H2O = L-glutamate + NH4(+) [RHEA:15889]
  UTP + NH4(+) + ATP = CTP + ADP + phosphate + 2 H(+) [RHEA:16597]
  Regulation: Allosterically activated by GTP, when glutamine is the substrate; GTP has no effect on the reaction when ammonia is the substrate. The allosteric effector GTP functions by stabilizing the protein conformation that binds the tetrahedral intermediate(s) formed during glutamine hydrolysis. Inhibited by the product CTP, via allosteric rather than competitive inhibition.
  Function: Catalyzes the ATP-dependent amination of UTP to CTP with either L-glutamine or ammonia as the source of nitrogen. Regulates intracellular CTP levels through interactions with the four ribonucleotide triphosphates.
  Evidence for the pathway: by sequence model

Pathway: CTP biosynthesis via de novo pathway (pyrimidine metabolism) in Methanocaldococcus jannaschii (strain ATCC 43067 / DSM 2661 / JAL-1 / JCM 10045 / NBRC 100440) (Methanococcus jannaschii).
